OptFlux repository model iCAC490: Arginine and proline metabolism
Organism: Clostridium acetobutylicum ATCC 824
5 reactions and 4 genes.

reaction | equation | compartment | EC | gene rule | PMID
ATP:carbamate phosphotransferase | ATP + CO2 + NH3 <=> ADP + 1.86 H+ + Carbamoyl phosphate | cytoplasm | 2.7.2.2 | Unassigned | -
Carbamoyl-phosphate:L-ornithine carbamoyltransferase | L-Ornithine + Carbamoyl phosphate <=> Orthophosphate + 2.52 H+ + L-Citrulline | cytoplasm | 2.1.3.3 | CAC0316 | -
L-Arginine amidinohydrolase | H2O + L-Arginine <=> L-Ornithine + 0.11 H+ + Urea | cytoplasm | 3.5.3.1 | CAC1054 | -
NADH:quinone oxidoreductase | N-Acetyl-L-glutamate 5-semialdehyde => H2O + (S)-1-Pyrroline-5-carboxylate | cytoplasm | - | Unassigned | -
L-Proline:NADP+ 5-oxidoreductase | NADPH + 1.31 H+ + (S)-1-Pyrroline-5-carboxylate => NADP+ + L-Proline | cytoplasm | 1.5.1.2 | CAC3252 | -